SAGA complex
Organism: Homo sapiens
Source: HGNC, mainclass

Members (17):
ATXN7, ATXN7L3, ENY2, KAT2A, KAT2B, SGF29, SUPT20H, SUPT3H, SUPT7L, TADA1, TADA2B, TADA3, TAF10, TAF12, TAF6L, TRRAP, USP22